Text mining of the figure suggests these Homo sapiens genes: TYK2, JAK1, STAT1, STAT2, IRF5, IRF3, SOCS2, SOCS3
Text mining of the figure suggests these Mus musculus genes: Tyk2, Jak1, Stat1, Stat2, Irf5, Irf7, Socs2, Socs3

Caption: Schematic diagram of mechanisms involved in alcohol-mediated suppression of type I IFN pathway in human hepatocytes. Alcohol not only inhibits the expression of the IRF-5 and IRF-7 (the key positive regulators of type I IFN production), but also suppresses the expression of STAT-1 and -2 (two key elements in JAK-STAT pathway). In addition, alcohol induces the expression of SOCS-2 and -3 (the negative regulators of JAK-STAT pathway). Abbreviations: IRF, interferon regulatory factor; ISGF3, IFN-stimulated gene factor-3; JAK, Janus kinase; Mx, myxovirus-resistance proteins; OAS, oligoadenylate synthetase; PKR, protein kinase; SOCS, suppressors of cytokine signaling; STAT, signal transducer and activator of transcription.
Paper: Alcohol Impairs Interferon Signaling and Enhances Full Cycle Hepatitis C Virus JFH-1 Infection of Human Hepatocytes. Li Ye, et al. Drug Alcohol Depend. ;112(1-2):107-116. PMC2967585, F9
Pathway figure: Mechanisms involved in alcohol-mediated suppression of type I IFN pathway in human hepatocytes
